Pathway figure: Major signaling pathways that regulate eIF4E activity
Paper: Eukaryotic initiation factors: central factor associating mRNA translational plasticity during neuropathic pain progression. Xinshuo Li, et al. Front Neurol. 2025;16(NA). PMC12351134, F2
Candidate Homo sapiens genes, from OCR of the figure and alias matching: NGF, IGF1, BDNF, MTOR, EIF4E, EIF4B
Candidate Mus musculus genes, from OCR of the figure and alias matching: Ngf, Bdnf, Mtor, Eif4e, Eif4b

Caption: Schematic representation of the major signaling pathways that regulate eIF4E activity. mTORC1 and MNK signaling pathway activity is sequentially regulated by a variety of external [tyrosine receptor kinase a (trkA) and trkB, receptors from the insulin receptor family [IR, insulin-like growth factor-1 receptor (IGF1R), epidermal growth factor receptor (EGFR)], metabotropic glutamate and N-methyl-D-aspartate (NMDA) receptors] and internal cues [cellular energy status (via AMPK)]. In addition, the activation of mTOR is also mediated by the phosphorylation downstream of the PI3K/AKT pathway. Activation of mTOR is followed by phosphorylation of eIF4B by S6 K1, which induces binding of eIF4B to eIF4A, an event that enhances eIF4A deconjugating enzyme activity. eIF4E is a downstream effector of the mTOR and MAPK signaling pathways. A key step in translation initiation is the binding of eIF4E to the mRNA cap. eIF4E mediates the formation of the eIF4F complex on the structure of the mRNA cap. eIF4F complexes include, in Alzheimer’s disease to eIF4E, eIF4G (scaffolding proteins) and eIF4A (deconjugating enzymes)
